MNXR116508: carboxylesterase

Reaction: H(+) (MNXM1) + methanol (MNXM729799) + jasmonate (MNXM733252) = methyl (-)-jasmonate (MNXM3660) + H2O (WATER)
Mass and charge balanced.
Compounds:
- H(+) (MNXM1; mnx:PROTON), H, charge 1, SMILES [H+]
- methanol (MNXM729799; chebi:17790), CH4O, charge 0, SMILES [H]OC([H])([H])[H]
- jasmonate (MNXM733252; chebi:58431), C12H17O3, charge -1, SMILES CC/C=C\C[C@H]1C(=O)CC[C@@H]1CC(=O)[O-]
- methyl (-)-jasmonate (MNXM3660; chebi:15929), C13H20O3, charge 0, SMILES CC/C=C\C[C@H]1C(=O)CC[C@@H]1CC(=O)OC
- H2O (WATER; mnx:WATER), H2O, charge 0, SMILES [H]O[H]
EC numbers: 3.1.1.1 (carboxylesterase)

The same reaction in each source database:
- MetaCyc RXN-10767: (-)-methyl jasmonate + H2O => (-)-jasmonate + methanol + H+
- Rhea 55372: methyl (-)-jasmonate + H2O = jasmonate + methanol + H(+)
- ModelSEED rxn40507: H2O + Methyl jasmonate = H+ + Methanol + Jasmonate
